Staphylococcus aureus N315 (BioModels MODEL2007150001): Pantothenate and CoA biosynthesis
Organism: Staphylococcus aureus
20 reactions and 16 genes.
The model assigns no subsystems; reactions are grouped by the KEGG pathway of their KEGG reaction, so a group may be only a fragment of its pathway.

1. 2,3-Dihydroxy-3-methylbutanoate:NADP+ oxidoreductase (isomerizing) (R03051), EC 1.1.1.86
   2-Acetolactate + NADPH + H+ ⇌ 2,3-Dihydroxy-3-methylbutanoate + NADP+  (cytosol)
   Genes: SA1861
   KEGG R03051

2. 2,3-Dihydroxy-3-methylbutanoate hydro-lyase (R01209), EC 4.2.1.9
   2,3-Dihydroxy-3-methylbutanoate ⇌ 3-Methyl-2-oxobutanoic acid + H2O  (cytosol)
   Genes: SA1858
   KEGG R01209

3. 5,10-Methylenetetrahydrofolate:3-methyl-2-oxobutanoate (R01226), EC 2.1.2.11
   5,10-Methylenetetrahydrofolate + 3-Methyl-2-oxobutanoic acid + H2O ⇌ Tetrahydrofolate + 2-Dehydropantoate  (cytosol)
   Genes: SA2392
   KEGG R01226

4. (R)-Pantoate:NADP+ 2-oxidoreductase (R02472), EC 1.1.1.169
   (R)-Pantoate + NADP+ ⇌ 2-Dehydropantoate + NADPH + H+  (cytosol)
   Genes: SA2232 or SA2393
   KEGG R02472

5. L-Valine:2-oxoglutarate aminotransferase (R01214), EC 2.6.1.6, 2.6.1.42
   L-Valine + 2-Oxoglutarate ⇌ 3-Methyl-2-oxobutanoic acid + L-Glutamate  (cytosol)
   Genes: SA0512
   KEGG R01214

6. 2-Acetolactate pyruvate-lyase (carboxylating) (R00006), EC 2.2.1.6
   2-Acetolactate + CO2 ⇌ 2 Pyruvate  (cytosol)
   Genes: SA1859 or SA1860 or SA2008
   KEGG R00006

7. ATP:pantothenate 4'-phosphotransferase (R02971), EC 2.7.1.33, 2.7.1.34
   ATP + Pantetheine ⇌ ADP + Pantetheine 4'-phosphate  (cytosol)
   Genes: SA1932
   KEGG R02971

8. ATP:pantetheine-4'-phosphate adenylyltransferase (R03035), EC 2.7.7.3
   ATP + Pantetheine 4'-phosphate ⇌ Diphosphate + Dephospho-CoA  (cytosol)
   Genes: SA0973
   KEGG R03035

9. ATP:dephospho-CoA 3'-phosphotransferase (R00130), EC 2.7.1.24
   ATP + Dephospho-CoA ⇌ ADP + CoA  (cytosol)
   Genes: SA1511
   KEGG R00130

10. [Acyl-carrier-protein] 4'-pantetheine-phosphohydrolase (R01623), EC 3.1.4.14
   Acyl-carrier protein + H2O ⇌ Pantetheine 4'-phosphate + Apo-[acyl-carrier-protein]  (cytosol)
   KEGG R01623

11. N-[(R)-4'-Phosphopantothenoyl]-L-cysteine carboxy-lyase (R03269), EC 4.1.1.36
   (R)-4'-Phosphopantothenoyl-L-cysteine ⇌ Pantetheine 4'-phosphate + CO2  (cytosol)
   Genes: SA1054
   KEGG R03269

12. CoA:apo-[acyl-carrier-protein] pantetheinephosphotransferase (R01625), EC 2.7.8.7, 2.7.8.-
   CoA + Apo-[acyl-carrier-protein] ⇌ Adenosine 3',5'-bisphosphate + Acyl-carrier protein  (cytosol)
   Genes: SA1875
   KEGG R01625

13. ATP:pantothenate 4'-phosphotransferase (R04391), EC 2.7.1.33
   ATP + N-((R)-Pantothenoyl)-L-cysteine ⇌ ADP + (R)-4'-Phosphopantothenoyl-L-cysteine  (cytosol)
   Genes: SA1932
   KEGG R04391

14. (R)-4'-Phosphopantothenate:L-cysteine ligase (R04230), EC 6.3.2.51
   ATP + D-4'-Phosphopantothenate + L-Cysteine ⇌ ADP + Orthophosphate + (R)-4'-Phosphopantothenoyl-L-cysteine  (cytosol)
   KEGG R04230

15. phosphopantothenate-cysteine ligase (R04231), EC 6.3.2.5
   CTP + D-4'-Phosphopantothenate + L-Cysteine ⇌ CMP + Diphosphate + (R)-4'-Phosphopantothenoyl-L-cysteine  (cytosol)
   Genes: SA1054
   KEGG R04231

16. N-Carbamoyl-beta-alanine amidohydrolase (R00905), EC 3.5.1.6
   3-Ureidopropionate + H2O ⇌ beta-Alanine + CO2 + Ammonia  (cytosol)
   KEGG R00905

17. Pantothenate amidohydrolase (R02474), EC 3.5.1.22
   Pantothenate + H2O ⇌ (R)-Pantoate + beta-Alanine  (cytosol)
   KEGG R02474

18. L-Aspartate 1-carboxy-lyase (R00489), EC 4.1.1.11, 4.1.1.15
   L-Aspartate ⇌ beta-Alanine + CO2  (cytosol)
   Genes: SA2390
   KEGG R00489

19. (R)-Pantoate:beta-alanine ligase (AMP-forming) (R02473), EC 6.3.2.1
   ATP + (R)-Pantoate + beta-Alanine ⇌ AMP + Diphosphate + Pantothenate  (cytosol)
   Genes: SA2391
   KEGG R02473

20. ATP:pantothenate 4'-phosphotransferase (R03018), EC 2.7.1.33
   ATP + Pantothenate ⇌ ADP + D-4'-Phosphopantothenate  (cytosol)
   Genes: SA1932
   KEGG R03018